Organism: Homo sapiens
Source: HGNC, mainclass

Members (62):
- ALCAM, BCAM, BOC, CD2, CD244, CD28, CD47, CD58, CD84, CD96, CHL1, DSCAM, DSCAML1, F11R, FGFRL1, GP6, HEPACAM, ICAM1, ICAM2, ICAM3, ICAM4, ICAM5, IGSF5, IZUMO1, IZUMO1R, JAM2, JAM3, JAML, L1CAM, LILRB2, LRFN1, LRFN2, LRFN3, LRFN4, LRFN5, LRRC4, LRRC4B, LRRC4C, MADCAM1, MCAM, MPZ, MPZL2, NCAM1, NCAM2, NEO1, NFASC, NRCAM, PECAM1, PTPRM, ROBO1
- ROBO2, SDK1, SIGLECL1, SIRPA, SIRPG, SLAMF1, SLAMF6, THY1, UNC5A, UNC5B, UNC5D, VCAM1

Category: Ig-like cell adhesion molecule family